Curated chemical-gene interactions, Comparative Toxicogenomics Database
Organism: Homo sapiens

Effects on cell and tissue processes:
- [[Plasticizers co-treated with Cosmetics co-treated with Flame Retardants co-treated with perfluorooctanoic acid co-treated with Phytoestrogens] affects carnitine metabolic process] which affects the abundance of the compound, in MCF-7 Cells (PMID 33325755)
- [Zoledronic Acid affects regulation of cellular metabolic process] which results in decreased abundance of the compound, in Kidney Tubules, Proximal, Epithelial Cells, Cell Line (PMID 28871336)

Compound: butyrylcarnitine (MeSH C427065)
